HDAC7 (Homo sapiens): relations recorded in PhosphoSitePlus

HDAC7 has its phosphorylation controlled by MAP3K7 [PMID 15623513, 16980613, 18509061, 18617643, 21406692, 21413766 and 19 more]; MARK2 [PMID 15623513, 16980613, 18509061, 18617643, 21406692, 21413766 and 19 more]; PRKD1 [PMID 15623513, 16980613, 18509061, 18617643, 18669648, 19276368 and 34 more]; PRKD2 [PMID 15623513, 16980613, 17962809, 20068231, 21406692, 21722762 and 12 more].